NAD salvage
Source: HumanCyc, through Pathway Commons. Organism: Homo sapiens.
Genes (4): NAMPT, NMNAT1, NMNAT2, NMNAT3
Small molecules (5): 5-O-phosphonato-alpha-D-ribofuranosyl diphosphate(5-); NAD(1-); NMN(-); diphosphoric acid; nicotinamide
Pathway Commons derived these pairs by rule from the database's reactions. Any PMIDs belong to those reactions, and may not test the pair.

Binary relations derived from the pathway's reactions:
NAMPT catalyses a step that precedes the step catalysed by NMNAT1 [PMID 11027696, 16783377]; NMNAT2 [PMID 8289818, 12359228, 14516279, 16118205, 16783377, 17402747]; NMNAT3 [PMID 16783377, 17402747].
NMN(-) is consumed under control of NMNAT1 [PMID 11027696, 11248244, 12574164]; NMNAT2 [PMID 12359228, 14516279, 16118205, 17402747]; NMNAT3 [PMID 12574164, 17402747].
Each of nicotinamide, 5-O-phosphonato-alpha-D-ribofuranosyl diphosphate(5-) is consumed under control of NAMPT [PMID 8289818, 16783377].
NMN(-) is used to produce diphosphoric acid; NAD(1-) [PMID 11027696, 11248244, 12574164].
Each of nicotinamide, 5-O-phosphonato-alpha-D-ribofuranosyl diphosphate(5-) is used to produce NMN(-) [PMID 19513556].
NAMPT controls production of NMN(-) [PMID 16783377].
NMNAT1 controls production of diphosphoric acid [PMID 11027696]; NAD(1-) [PMID 11027696, 11248244, 12574164].
NMNAT2 controls production of NAD(1-), diphosphoric acid [PMID 12359228].
NMNAT3 controls production of diphosphoric acid [PMID 17402747]; NAD(1-) [PMID 12574164, 17402747].
nicotinamide reacts with 5-O-phosphonato-alpha-D-ribofuranosyl diphosphate(5-) [PMID 8289818, 19513556].